# CD1C
Organism: Homo sapiens
Protein name: T-cell surface glycoprotein CD1c

Ligands in cell-cell communication lists:
1. B2M (Beta-2-microglobulin): listed by Cellinker (via LIANA), LIANA consensus